# Lipopolysaccharide biosynthesis
KEGG reference pathway map00540
Class: Metabolism > Glycan biosynthesis and metabolism

Lipopolysaccharide (LPS) is the major component of the outer membrane of Gram-negative bacteria consisting of three domains: a hydrophobic anchor called lipid A, a non-repeating core oligosaccharide (OS) and a repetitive glycan polymer called O-antigen or O-polysaccharide (O-PS). The enzymes for the biosynthesis of lipid A are well conserved among Gram-negative bacterial species. The core OS connecting lipid A with O-antigen is divided into inner and outer parts. Five core types, K-12 and R1-R4, are identified in Escherichia coli, with the common inner part composed of Kdo (ketodeoxyoctulosonic acid) and Hep (heptose) residues and the outer part made of various sugar residues. O-antigen is the most variable part used for serotyping of pathogenic Escherichia coli, where about 170 types are known. All three domains are involved in toxicity, pathogenicity, antimicrobial resistance and other activities.

KDO2-lipid A biosynthesis, Raetz pathway, LpxL-LpxM type (module M00060):
1) UDP-N-acetyl-alpha-D-glucosamine => UDP-3-O-(3-hydroxytetradecanoyl)-N-acetylglucosamine. Reaction R04567: (3R)-3-Hydroxytetradecanoyl-[acyl-carrier protein] + UDP-N-acetyl-alpha-D-glucosamine <=> Acyl-carrier protein + UDP-3-O-(3-hydroxytetradecanoyl)-N-acetylglucosamine [EC 2.3.1.129]. Catalysed by UDP-N-acetylglucosamine acyltransferase (lpxA, K00677). Genes: Arabidopsis LpxA; E. coli lpxA.
2) UDP-3-O-(3-hydroxytetradecanoyl)-N-acetylglucosamine => UDP-3-O-(3-hydroxytetradecanoyl)-D-glucosamine. Reaction R04587: UDP-3-O-(3-hydroxytetradecanoyl)-N-acetylglucosamine + H2O <=> UDP-3-O-(3-hydroxytetradecanoyl)-D-glucosamine + Acetate [EC 3.5.1.108]. Catalysed by UDP-3-O-[3-hydroxymyristoyl] N-acetylglucosamine deacetylase (lpxC, K02535); UDP-3-O-[3-hydroxymyristoyl] N-acetylglucosamine deacetylase / 3-hydroxyacyl-[acyl-carrier-protein] dehydratase (lpxC-fabZ, K16363). Genes: Arabidopsis LpxC1, LpxC3, LpxC4, LpxC5; E. coli lpxC.
3) UDP-3-O-(3-hydroxytetradecanoyl)-D-glucosamine => UDP-2,3-bis(3-hydroxytetradecanoyl)glucosamine. Reaction R04550: UDP-3-O-(3-hydroxytetradecanoyl)-D-glucosamine + (3R)-3-Hydroxytetradecanoyl-[acyl-carrier protein] <=> UDP-2,3-bis(3-hydroxytetradecanoyl)glucosamine + Acyl-carrier protein [EC 2.3.1.191]. Catalysed by UDP-3-O-[3-hydroxymyristoyl] glucosamine N-acyltransferase (lpxD, K02536). Genes: Arabidopsis LpxD1, LpxD2; E. coli lpxD.
4) UDP-2,3-bis(3-hydroxytetradecanoyl)glucosamine => Lipid X. Reaction R04549: UDP-2,3-bis(3-hydroxytetradecanoyl)glucosamine + H2O <=> UMP + Lipid X [EC 3.6.1.54]. Catalysed by UDP-2,3-diacylglucosamine hydrolase (lpxH, K03269); UDP-2,3-diacylglucosamine hydrolase (lpxI, K09949). Genes: E. coli lpxH.
5) UDP-2,3-bis(3-hydroxytetradecanoyl)glucosamine + Lipid X => Lipid A disaccharide. Reaction R04606: UDP-2,3-bis(3-hydroxytetradecanoyl)glucosamine + Lipid X <=> UDP + Lipid A disaccharide [EC 2.4.1.182]. Catalysed by lipid-A-disaccharide synthase (lpxB, K00748). Genes: Arabidopsis LpxB; E. coli lpxB.
6) Lipid A disaccharide => 2,3,2'3'-Tetrakis(3-hydroxytetradecanoyl)-D-glucosaminyl-1,6-beta-D-glucosamine 1,4'-bisphosphate. Reaction R04657: ATP + Lipid A disaccharide <=> ADP + 2,3,2'3'-Tetrakis(3-hydroxytetradecanoyl)-D-glucosaminyl-1,6-beta-D-glucosamine 1,4'-bisphosphate [EC 2.7.1.130]. Catalysed by tetraacyldisaccharide 4'-kinase (lpxK, K00912). Genes: Arabidopsis LpxK; E. coli lpxK.
7) 2,3,2'3'-Tetrakis(3-hydroxytetradecanoyl)-D-glucosaminyl-1,6-beta-D-glucosamine 1,4'-bisphosphate => 3-Deoxy-D-manno-octulosonyl-lipid IV(A). Reaction R04658: 2,3,2'3'-Tetrakis(3-hydroxytetradecanoyl)-D-glucosaminyl-1,6-beta-D-glucosamine 1,4'-bisphosphate + CMP-3-deoxy-D-manno-octulosonate <=> 3-Deoxy-D-manno-octulosonyl-lipid IV(A) + CMP [EC 2.4.99.12]. Catalysed by 3-deoxy-D-manno-octulosonic-acid transferase (kdtA, waaA, K02527). Genes: Arabidopsis KDTA; E. coli waaA.
8) 3-Deoxy-D-manno-octulosonyl-lipid IV(A) => KDO2-lipid IVA. Reaction R05074: 3-Deoxy-D-manno-octulosonyl-lipid IV(A) + CMP-3-deoxy-D-manno-octulosonate <=> KDO2-lipid IVA + CMP [EC 2.4.99.13]. Catalysed by 3-deoxy-D-manno-octulosonic-acid transferase (kdtA, waaA, K02527). Genes: Arabidopsis KDTA; E. coli waaA.
9) KDO2-lipid IVA => Lauroyl-KDO2-lipid IV(A). Reaction R05146: Dodecanoyl-[acyl-carrier protein] + KDO2-lipid IVA <=> Lauroyl-KDO2-lipid IV(A) + Acyl-carrier protein [EC 2.3.1.241]. Catalysed by Kdo2-lipid IVA lauroyltransferase/acyltransferase (lpxL, htrB, K02517). Genes: E. coli lpxL.
10) Lauroyl-KDO2-lipid IV(A) => KDO2-lipid A. Reaction R05075: Tetradecanoyl-[acp] + Lauroyl-KDO2-lipid IV(A) <=> KDO2-lipid A + Acyl-carrier protein [EC 2.3.1.243]. Catalysed by lauroyl-Kdo2-lipid IVA myristoyltransferase (lpxM, msbB, K02560). Genes: E. coli lpxM.

KDO2-lipid A modification pathway (module M00867):
1) H. pylori KDO2-lipid A => 1-Dephospho-KDO2-lipid A. Reaction R12201: H. pylori KDO2-lipid A + H2O <=> 1-Dephospho-KDO2-lipid A + Orthophosphate [EC 3.1.3.-]. Catalysed by lipid A 1-phosphatase (lpxE, K12977).
2) 1-Dephospho-KDO2-lipid A => 1-PEtN-KDO2-lipid A. Reaction R12202: Phosphatidylethanolamine + 1-Dephospho-KDO2-lipid A <=> Diacylglycerol + 1-PEtN-KDO2-lipid A [EC 2.7.8.43]. Catalysed by lipid A ethanolaminephosphotransferase (eptA, pmrC, K03760). Genes: E. coli eptA.
3) 1-PEtN-KDO2-lipid A => 1-PEtN-KDO-lipid A. Reaction R12219: 1-PEtN-KDO2-lipid A + H2O <=> 1-PEtN-KDO-lipid A + 3-Deoxy-D-manno-octulosonate [EC 3.2.1.144]. Catalysed by 3-deoxy-D-manno-octulosonic acid-hydrolase (kdoH1, K23082); 3-deoxy-D-manno-octulosonic acid-hydrolase (kdoH2, K23083).
4) 1-PEtN-KDO-lipid A => 4'-Dephosphorylated 1-PEtN-KDO-lipid A. Reaction R12203: 1-PEtN-KDO-lipid A + H2O <=> 4'-Dephosphorylated 1-PEtN-KDO-lipid A + Orthophosphate [EC 3.1.3.-]. Catalysed by lipid A 4'-phosphatase (lpxF, K23159).
5) 4'-Dephosphorylated 1-PEtN-KDO-lipid A => H. pylori KDO-lipid A. Reaction R12204: 4'-Dephosphorylated 1-PEtN-KDO-lipid A + H2O <=> H. pylori KDO-lipid A + (R)-3-(Tetradecanoyloxy)hexadecanoic acid [EC 3.1.1.-]. Catalysed by lipid A 3-O-deacylase (lpxR, K09953).

Further reactions:
Undecaprenyl phosphate alpha-L-Ara4N + 2,3,2'3'-Tetrakis(3-hydroxytetradecanoyl)-D-glucosaminyl-1,6-beta-D-glucosamine 1,4'-bisphosphate => Lipid IIA. Reaction R09773: Undecaprenyl phosphate alpha-L-Ara4N + 2,3,2'3'-Tetrakis(3-hydroxytetradecanoyl)-D-glucosaminyl-1,6-beta-D-glucosamine 1,4'-bisphosphate <=> Lipid IIA + di-trans,poly-cis-Undecaprenyl phosphate [EC 2.4.2.43]. Catalysed by 4-amino-4-deoxy-L-arabinose transferase (arnT, pmrK, K07264). Genes: E. coli arnT.
Lipid IIA => Lipid IIB. Reaction R12206: Palmitoylphosphatidylcholine + Lipid IIA <=> 2-Acyl-sn-glycero-3-phosphocholine + Lipid IIB [EC 2.3.1.251]. Catalysed by lipid IVA palmitoyltransferase (pagP, crcA, K12973). Genes: E. coli pagP.
2,3,2'3'-Tetrakis(3-hydroxytetradecanoyl)-D-glucosaminyl-1,6-beta-D-glucosamine 1,4'-bisphosphate => Lipid IVB. Reaction R12187: Palmitoylphosphatidylcholine + 2,3,2'3'-Tetrakis(3-hydroxytetradecanoyl)-D-glucosaminyl-1,6-beta-D-glucosamine 1,4'-bisphosphate <=> 2-Acyl-sn-glycero-3-phosphocholine + Lipid IVB [EC 2.3.1.251]. Catalysed by lipid IVA palmitoyltransferase (pagP, crcA, K12973). Genes: E. coli pagP.
Lipid IVB => Deacyl-lipid IVB. Reaction R12198: Lipid IVB + H2O <=> Deacyl-lipid IVB + (R)-3-Hydroxymyristic acid [EC 3.1.1.-]. Catalysed by lipid A 3-O-deacylase (pagL, K12976).
Undecaprenyl phosphate alpha-L-Ara4N + Lipid IVB => Lipid IIB. Reaction R12207: Undecaprenyl phosphate alpha-L-Ara4N + Lipid IVB <=> Lipid IIB + di-trans,poly-cis-Undecaprenyl phosphate [EC 2.4.2.43]. Catalysed by 4-amino-4-deoxy-L-arabinose transferase (arnT, pmrK, K07264). Genes: E. coli arnT.
2,3,2'3'-Tetrakis(3-hydroxytetradecanoyl)-D-glucosaminyl-1,6-beta-D-glucosamine 1,4'-bisphosphate => Deacyl-lipid IVA. Reaction R12199: 2,3,2'3'-Tetrakis(3-hydroxytetradecanoyl)-D-glucosaminyl-1,6-beta-D-glucosamine 1,4'-bisphosphate + H2O <=> Deacyl-lipid IVA + (R)-3-Hydroxymyristic acid [EC 3.1.1.-]. Catalysed by lipid A 3-O-deacylase (pagL, K12976).
Deacyl-lipid IVA => Deacyl-lipid IVB. Reaction R12200: Palmitoylphosphatidylcholine + Deacyl-lipid IVA <=> 2-Acyl-sn-glycero-3-phosphocholine + Deacyl-lipid IVB [EC 2.3.1.251]. Catalysed by lipid IVA palmitoyltransferase (pagP, crcA, K12973). Genes: E. coli pagP.
3-Deoxy-D-manno-octulosonyl-lipid IV(A) => 4-O-Phospho-alpha-Kdo-(2->6)-lipid IVA. Reaction R09767: 3-Deoxy-D-manno-octulosonyl-lipid IV(A) + ATP <=> 4-O-Phospho-alpha-Kdo-(2->6)-lipid IVA + ADP [EC 2.7.1.166]. Catalysed by 3-deoxy-D-manno-octulosonic acid kinase (kdkA, K11211).
KDO2-lipid IVA => (9Z)-Hexadec-9-enoyl-KDO2-lipid IV(A). Reaction R10906: Hexadecenoyl-[acyl-carrier protein] + KDO2-lipid IVA <=> (9Z)-Hexadec-9-enoyl-KDO2-lipid IV(A) + Acyl-carrier protein [EC 2.3.1.242]. Catalysed by KDO2-lipid IV(A) palmitoleoyltransferase (lpxP, K12974). Genes: E. coli lpxP.
(9Z)-Hexadec-9-enoyl-KDO2-lipid IV(A) => Palmitoleoyl-myristoyl-KDO2-lipid A. Reaction R12197: Tetradecanoyl-[acp] + (9Z)-Hexadec-9-enoyl-KDO2-lipid IV(A) <=> Palmitoleoyl-myristoyl-KDO2-lipid A + Acyl-carrier protein [EC 2.3.1.243]. Catalysed by lauroyl-Kdo2-lipid IVA myristoyltransferase (lpxM, msbB, K02560). Genes: E. coli lpxM.
Undecaprenyl phosphate alpha-L-Ara4N + KDO2-lipid A => alpha-Kdo-(2->4)-alpha-Kdo-(2->6)-[4-P-L-Ara4N]-lipid A. Reaction R09781: KDO2-lipid A + Undecaprenyl phosphate alpha-L-Ara4N <=> alpha-Kdo-(2->4)-alpha-Kdo-(2->6)-[4-P-L-Ara4N]-lipid A + di-trans,poly-cis-Undecaprenyl phosphate [EC 2.4.2.43]. Catalysed by 4-amino-4-deoxy-L-arabinose transferase (arnT, pmrK, K07264). Genes: E. coli arnT.
KDO2-lipid A => KDO2-lipid A 1-diphosphate. Reaction R11186: di-trans,poly-cis-Undecaprenyl diphosphate + KDO2-lipid A <=> di-trans,poly-cis-Undecaprenyl phosphate + KDO2-lipid A 1-diphosphate [EC 2.7.4.29]. Catalysed by Kdo2-lipid A phosphotransferase (lpxT, K19803). Genes: E. coli lpxT.
KDO2-lipid A => PEtN-KDO2-lipid A. Reaction R11204: Phosphatidylethanolamine + KDO2-lipid A <=> 1,2-Diacyl-sn-glycerol + PEtN-KDO2-lipid A [EC 2.7.8.42]. Catalysed by KDO II ethanolaminephosphotransferase (eptB, K12975). Genes: E. coli eptB.
KDO2-lipid A => KDO2-lipid A 1-(2-aminoethyl diphosphate). Reaction R11555: Phosphatidylethanolamine + KDO2-lipid A <=> Diacylglycerol + KDO2-lipid A 1-(2-aminoethyl diphosphate) [EC 2.7.8.43]. Catalysed by lipid A ethanolaminephosphotransferase (eptA, pmrC, K03760). Genes: E. coli eptA.
KDO2-lipid A 1-(2-aminoethyl diphosphate) => KDO2-lipid A 1,4'-bis(2-aminoethyl diphosphate). Reaction R11557: Phosphatidylethanolamine + KDO2-lipid A 1-(2-aminoethyl diphosphate) <=> Diacylglycerol + KDO2-lipid A 1,4'-bis(2-aminoethyl diphosphate) [EC 2.7.8.43]. Catalysed by lipid A ethanolaminephosphotransferase (eptA, pmrC, K03760). Genes: E. coli eptA.
KDO2-lipid A => 3'-O-Deacylated KDO2-lipid A. Reaction R12196: KDO2-lipid A + H2O <=> 3'-O-Deacylated KDO2-lipid A + (R)-3-(Tetradecanoyloxy)tetradecanoic acid [EC 3.1.1.-]. Catalysed by lipid A 3-O-deacylase (lpxR, K09953).
KDO2-lipid A => (S)-2-Hydroxymyristate-modified lipid A. Reaction R12210: KDO2-lipid A + 2-Oxoglutarate + Oxygen <=> (S)-2-Hydroxymyristate-modified lipid A + Succinate + CO2 [EC 1.14.11.-]. Catalysed by beta-hydroxylase (lpxO, K12979).
KDO2-lipid A => C16-KDO2-lipid A. Reaction R12211: Palmitoylphosphatidylcholine + KDO2-lipid A <=> 2-Acyl-sn-glycero-3-phosphocholine + C16-KDO2-lipid A [EC 2.3.1.251]. Catalysed by lipid IVA palmitoyltransferase (pagP, crcA, K12973). Genes: E. coli pagP.
D-Arabinose 5-phosphate => 3-Deoxy-D-manno-octulosonate 8-phosphate. Reaction R03254: 3-Deoxy-D-manno-octulosonate 8-phosphate + Orthophosphate <=> Phosphoenolpyruvate + D-Arabinose 5-phosphate + H2O [EC 2.5.1.55]. Enzyme: 4.1.2.17 L-fuculose-phosphate aldolase.
3-Deoxy-D-manno-octulosonate 8-phosphate => 3-Deoxy-D-manno-octulosonate. Reaction R03350: 3-Deoxy-D-manno-octulosonate 8-phosphate + H2O <=> 3-Deoxy-D-manno-octulosonate + Orthophosphate [EC 3.1.3.45]. Enzyme: 3-deoxy-manno-octulosonate-8-phosphatase.
3-Deoxy-D-manno-octulosonate => CMP-3-deoxy-D-manno-octulosonate. Reaction R03351: CTP + 3-Deoxy-D-manno-octulosonate <=> Diphosphate + CMP-3-deoxy-D-manno-octulosonate [EC 2.7.7.38]. Enzyme: 3-deoxy-manno-octulosonate cytidylyltransferase.
Reaction R05645: Sedoheptulose 7-phosphate <=> D-glycero-beta-D-manno-Heptose 7-phosphate [EC 5.3.1.28]. Enzyme: D-sedoheptulose-7-phosphate isomerase.
D-glycero-beta-D-manno-Heptose 7-phosphate => D-glycero-beta-D-manno-Heptose 1,7-bisphosphate. Reaction R05646: ATP + D-glycero-beta-D-manno-Heptose 7-phosphate <=> ADP + D-glycero-beta-D-manno-Heptose 1,7-bisphosphate [EC 2.7.1.167]. Enzyme: D-glycero-beta-D-manno-heptose-7-phosphate kinase.
D-glycero-beta-D-manno-Heptose 1,7-bisphosphate => D-glycero-beta-D-manno-Heptose 1-phosphate. Reaction R05647: D-glycero-beta-D-manno-Heptose 1,7-bisphosphate + H2O <=> D-glycero-beta-D-manno-Heptose 1-phosphate + Orthophosphate [EC 3.1.3.82]. Enzyme: D-glycero-beta-D-manno-heptose 1,7-bisphosphate 7-phosphatase.
D-glycero-beta-D-manno-Heptose 1-phosphate => ADP-D-glycero-beta-D-manno-heptose. Reaction R05644: ATP + D-glycero-beta-D-manno-Heptose 1-phosphate <=> Diphosphate + ADP-D-glycero-beta-D-manno-heptose [EC 2.7.7.70]. Enzyme: D-glycero-beta-D-manno-heptose 1-phosphate adenylyltransferase.
Reaction R05176: ADP-D-glycero-beta-D-manno-heptose <=> ADP-L-glycero-beta-D-manno-heptose [EC 5.1.3.20]. Enzyme: ADP-glyceromanno-heptose 6-epimerase.
Reaction R09769: Sedoheptulose 7-phosphate <=> D-glycero-alpha-D-manno-Heptose 7-phosphate [EC 5.3.1.28]. Enzyme: D-sedoheptulose-7-phosphate isomerase.
D-glycero-alpha-D-manno-Heptose 7-phosphate => D-glycero-alpha-D-manno-Heptose 1,7-bisphosphate. Reaction R09770: D-glycero-alpha-D-manno-Heptose 7-phosphate + ATP <=> D-glycero-alpha-D-manno-Heptose 1,7-bisphosphate + ADP [EC 2.7.1.168]. Enzyme: D-glycero-alpha-D-manno-heptose-7-phosphate kinase.
D-glycero-alpha-D-manno-Heptose 1,7-bisphosphate => D-glycero-alpha-D-manno-Heptose 1-phosphate. Reaction R09771: D-glycero-alpha-D-manno-Heptose 1,7-bisphosphate + H2O <=> D-glycero-alpha-D-manno-Heptose 1-phosphate + Orthophosphate [EC 3.1.3.83]. Enzyme: D-glycero-alpha-D-manno-heptose 1,7-bisphosphate 7-phosphatase.
Reaction R12193: Octadecanoyl-[acyl-carrier protein] + H. pylori KDO2-lipid IVA <=> Stearoyl-KDO2-lipid IVA + Acyl-carrier protein [EC 2.3.1.-]. Catalysed by Kdo2-lipid IVA lauroyltransferase/acyltransferase (lpxL, htrB, K02517). Genes: E. coli lpxL.
Stearoyl-KDO2-lipid IVA => H. pylori KDO2-lipid A. Reaction R12194: Tetradecanoyl-[acp] + Stearoyl-KDO2-lipid IVA <=> H. pylori KDO2-lipid A + Acyl-carrier protein [EC 2.3.1.-]. Catalysed by Kdo2-lipid IVA 3' secondary acyltransferase (lpxJ, K09778).
Reaction R01530: D-Arabinose 5-phosphate <=> D-Ribulose 5-phosphate [EC 5.3.1.13]. Enzyme: arabinose-5-phosphate isomerase.
Reaction R06285: 3-Deoxy-D-manno-octulosonyl-lipid IV(A) + CMP-3-deoxy-D-manno-octulosonate <=> Di[3-deoxy-D-manno-octulosonyl]-lipid IV(A) + CMP [EC 2.4.99.13]. Catalysed by 3-deoxy-D-manno-octulosonic-acid transferase (kdtA, waaA, K02527). Genes: Arabidopsis KDTA; E. coli waaA.
Reaction R09772: D-glycero-alpha-D-manno-Heptose 1-phosphate + GTP <=> GDP-D-glycero-alpha-D-manno-heptose + Diphosphate [EC 2.7.7.71]. Enzyme: D-glycero-alpha-D-manno-heptose 1-phosphate guanylyltransferase.

Other orthologs on the map:
UDP-glucose:(glucosyl)LPS alpha-1,2-glucosyltransferase (waaD, K00713) [EC 2.4.1.-]
UDP-D-galactose:(glucosyl)LPS alpha-1,6-D-galactosyltransferase (waaB, rfaB, K02840) [EC 2.4.1.-]: E. coli waaB
lipopolysaccharide heptosyltransferase I (waaC, rfaC, K02841) [EC 2.4.99.23]: E. coli waaC
lipopolysaccharide heptosyltransferase II (waaF, rfaF, K02843) [EC 2.4.99.24]: E. coli waaF
UDP-glucose:(heptosyl)LPS alpha-1,3-glucosyltransferase (waaG, rfaG, K02844) [EC 2.4.1.-]: E. coli waaG
O-antigen ligase (waaL, rfaL, K02847) [EC 2.4.99.26]: E. coli waaL
lipopolysaccharide core heptose(I) kinase (waaP, rfaP, K02848) [EC 2.7.1.235]: E. coli waaP
lipopolysaccharide heptosyltransferase III (waaQ, rfaQ, K02849) [EC 2.4.99.25]: E. coli waaQ
heptose II phosphotransferase (waaY, rfaY, K02850) [EC 2.7.1.-]: E. coli waaY
UDP-glucose:(glucosyl)LPS alpha-1,3-glucosyltransferase (waaO, rfaI, K03275) [EC 2.4.1.-]: E. coli waaO
UDP-glucose/galactose:(glucosyl)LPS alpha-1,2-glucosyl/galactosyltransferase (waaR, waaT, K03276) [EC 2.4.1.-]: E. coli waaJ
heptosyltransferase IV (waaU, rfaK, K03277) [EC 2.4.-.-]: E. coli waaU
UDP-D-galactose:(glucosyl)LPS alpha-1,3-D-galactosyltransferase (waaI, rfaI, K03278) [EC 2.4.1.44]
UDP-glucose:(galactosyl)LPS alpha-1,2-glucosyltransferase (waaJ, rfaJ, K03279) [EC 2.4.1.58]
UDP-N-acetylglucosamine:(glucosyl)LPS alpha-1,2-N-acetylglucosaminyltransferase (waaK, rfaK, K03280) [EC 2.4.1.56]
KDO transferase III (waaZ, rfaZ, K12981) [EC 2.4.99.-]: E. coli waaZ
UDP-glucose:(glucosyl)LPS beta-1,3-glucosyltransferase (waaV, K12983) [EC 2.4.1.-]
(galactosyl)LPS 1,2-glucosyltransferase (waaW, K12985) [EC 2.4.1.-]
1,5-rhamnosyltransferase (waaS, rfaS, K12986) [EC 2.4.1.-]: E. coli waaS
heptose-I-phosphate ethanolaminephosphotransferase (eptC, K19353) [EC 2.7.8.-]: E. coli eptC
heptose III glucuronosyltransferase (waaH, K19354) [EC 2.4.1.-]: E. coli waaH
beta-1,4-galactosyltransferase (waaX, K23067)
GlcNAc transferase (wabB, rfbU, K23160)
UDP-glucose:(glucosyl)LPS alpha-1,2-glucosyltransferase (waaH, K24623) [EC 2.4.1.-]

Other compounds on the map:
Dodecanoyl-[acyl-carrier protein] (C05223)
Tetradecanoyl-[acp] (C05761)

Modules:
KDO2-lipid A biosynthesis, Raetz pathway, LpxL-LpxM type (M00060)
KDO2-lipid A biosynthesis, Raetz pathway, non-LpxL-LpxM type (M00866)
KDO2-lipid A modification pathway (M00867)

Related pathways:
Amino sugar and nucleotide sugar metabolism (map00520)
Biosynthesis of various nucleotide sugars (map00541)

Cross-references:
GO: 0009103

References:
Heinrichs DE et al. Molecular basis for structural diversity in the core regions of the lipopolysaccharides of Escherichia coli and Salmonella enterica. Mol Microbiol 30:221-32 (1998) PMID:9791168
Kneidinger B et al. Biosynthesis pathway of ADP-L-glycero-beta-D-manno-heptose in Escherichia coli. J Bacteriol 184:363-9 (2002) doi:10.1128/JB.184.2.363-369.2002
Wyckoff TJ et al. Antibacterial and anti-inflammatory agents that target endotoxin. Trends Microbiol 6:154-9 (1998) PMID:9587193
Shibayama K et al. Conserved structural regions involved in the catalytic mechanism of Escherichia coli K-12 WaaO (RfaI). J Bacteriol 180:5313-8 (1998) PMID:9765561
Raetz CR and Whitfield C. Lipopolysaccharide endotoxins. Annu Rev Biochem 71:635-700 (2002) doi:10.1146/annurev.biochem.71.110601.135414
Rubin EJ et al. Identification of a broad family of lipid A late acyltransferases with non-canonical substrate specificity. Mol Microbiol 91:887-99 (2014) doi:10.1111/mmi.12501
Stead CM et al. Removal of the outer Kdo from Helicobacter pylori lipopolysaccharide and its impact on the bacterial surface. Mol Microbiol 78:837-52 (2010) doi:10.1111/j.1365-2958.2010.07304.x
Ebbensgaard A et al. The Role of Outer Membrane Proteins and Lipopolysaccharides for the Sensitivity of Escherichia coli to Antimicrobial Peptides. Front Microbiol 9:2153 (2018) doi:10.3389/fmicb.2018.02153
Botos I et al. Insertion of proteins and lipopolysaccharide into the bacterial outer membrane. Philos Trans R Soc Lond B Biol Sci 372:20160224 (2017) doi:10.1098/rstb.2016.0224
PubMed ids linked to this entry: 11751812, 12045108, 20659292, 24372821, 28630161, 30245684, 9765561, 9791168, 9587193
